# aslB

Organism: Escherichia coli K-12 MG1655
Source: RegulonDB 14.5
Location: 3982958-3984193, forward strand
Promoter sequences: the transcription start is the capital letter

Genes in order:
1. aslB (b3800): putative anaerobic sulfatase maturation enzyme AslB

Transcription units:
- aslB, from promoter aslBp (sigma54), start -177 from aslB, sequence aaaaagcagtatttcggcgagtagcgcagcttggtagcgcaactggtttgggaccagtggGtcggaggttcgaatcctctc; activated by GadRcs, Rob. Unrated evidence.
